Pathway figure: Main TLR-mediated signaling pathways triggered upon stimulation by LPS and LPG
Paper: Glycoconjugates of Gram-negative bacteria and parasitic protozoa – are they similar in orchestrating the innate immune response?. Magdalena A Karaś, et al. Innate Immun. 2019 Jan;25(1):73-96. PMC6830889, F1
Candidate Homo sapiens genes, from OCR of the figure and alias matching: AR, TLR4, TLR1, SYK, TIRAP, MYD88, RAB8A, TOLLIP, NLRP3, MTOR, TRAF3, TRAF6, IRF3, LBP, IL1B

Caption: Main TLR-mediated signaling pathways triggered upon stimulation by LPS and LPG. Downstream of TLR4 and TLR2 receptors, both LPS and LPG can generate signals through a common MyD88-dependent pathway, while a MyD88-independent pathway is peculiar to TLR4 signaling. The activation of the canonical pathway results in early phase activation of the NF-κB factor and production of inflammatory cytokines. By contrast, signaling through the non-canonical pathway leads to late phase transformation of inactive NF-κB to an active form and production of type I IFNs. In primed Mϕs, both LPS and LPG can be sensed through NLRP3 inflammasome. Excessive immune response, which can be detrimental to the host, is regulated by negative feedback. The main role in the regulation of TLR2/4 signaling, and, hence, the production of IL-12 and excessive Th1 polarization, is played by the endogenous suppressors PI3Ks. The activation of the PI3K/Akt/mTOR pathway by both LPS and LPG results in the production of anti-inflammatory cytokines. Negative regulation of TLR2 and TLR 4 signaling also involves other suppressor molecules. For more details, see text.
